Curated chemical-gene interactions, Comparative Toxicogenomics Database
Organism: Rattus norvegicus

The compound results in decreased activity of protein:
- Alox5 (PMID 18475545)

Compound: ICI D2138 (MeSH C075799)
